Organism: Homo sapiens

Regulation collected from pathway and interaction resources:
- Binding partners, no direction known: FANCM [SPIKE; PMID 20347418, 20347429]

Intercellular roles and location: intracellular

Target: CENPS+CENPX
Identifier: complex of A8MT69_Q8N2Z9